MNXR163851: reaction in the MetaNetX namespace

Reaction: Roquefortine L (MNXM1100960) + [Reduced NADPH---hemoprotein reductase] (MNXM728239) + O2 (MNXM735438) = glandicoline B (MNXM1363716) + [Oxidized NADPH---hemoprotein reductase] (MNXM729103) + H2O (WATER)
Not balanced or not checked.
Compounds:
- Roquefortine L (MNXM1100960; keggC:C22170), C22H21N5O3, charge 0, SMILES C=CC(C)(C)C12CC3C(=O)N/C(=C/C4=CNC=N4)C(=O)N3C1=[N+]([O-])C1=CC=CC=C12
- [Reduced NADPH---hemoprotein reductase] (MNXM728239; keggC:C03024)
- O2 (MNXM735438; chebi:15379), O2, charge 0, SMILES O=O
- glandicoline B (MNXM1363716; chebi:134347), C22H21N5O4, charge 0, SMILES C=CC(C)(C)[C@]12C=C(O)C(=O)N3/C(=C/C4=CNC=N4)C(=O)N[C@@]31N(O)C1=CC=CC=C12
- [Oxidized NADPH---hemoprotein reductase] (MNXM729103; keggC:C03161)
- H2O (WATER; mnx:WATER), H2O, charge 0, SMILES [H]O[H]
EC numbers: 1.14.14.-

The same reaction in each source database:
- KEGG R12446: Roquefortine L + [Reduced NADPH---hemoprotein reductase] + Oxygen <=> Glandicoline B + [Oxidized NADPH---hemoprotein reductase] + H2O
